pyrimidine deoxyribonucleotides biosynthesis from CTP

Organisms with evidence: Homo sapiens, Aquifex aeolicus VF5, Arabidopsis thaliana, Saccharomyces cerevisiae, Escherichia coli str. K-12 substr. MG1655, Thermotoga maritima, Chlamydia trachomatis, Saccharomyces cerevisiae S288C, Bacillus subtilis subsp. subtilis str. 168, Streptococcus mutans, Lathyrus oleraceus, Mycobacterium tuberculosis H37Rv, Glycine max, Methanocaldococcus jannaschii, Halobacterium salinarum
Source: MetaCyc

Reaction steps:
1. H2O + CTP => H+ + phosphate + CDP (EC 3.6.1.15; RXN-12195)
   enzyme: CTP triphosphatase [Homo sapiens], encoded by NTPCR (Q9BSD7)
   enzyme: CTP phosphatase [Aquifex aeolicus], encoded by THEP1 (aq_1292)
   enzyme: CTP triphosphatase, gene not recorded (protein nucleoside-triphosphatase); cofactors: Mn2+, Mg2+; inhibited by ADP (competitive), diphosphate (noncompetitive), sodium fluoride, vanadate
2. CDP + a reduced thioredoxin => dCDP + an oxidized thioredoxin + H2O (EC 1.17.4.1; CDPREDUCT-RXN)
   enzyme: CDP reductase [Arabidopsis thaliana], encoded by RNR1 (At2g21790) + RNR2A (At3g23580); cofactors: binuclear non-heme iron cluster
   enzyme: CDP reductase [Saccharomyces cerevisiae], encoded by RNR2 (YJL026W) + RNR4 (YGR180C) + RNR1 (YER070W), RNR3 (YIL066C)
   enzyme: CDP reductase [Escherichia coli], encoded by nrdA (b2234) + nrdB (b2235); located in cytosol
   enzyme: CDP reductase [Thermotoga maritima], encoded by nrdJ (O33839); cofactors: adenosylcobalamin; activated by dATP, Mg2+, Ca2+
   enzyme: CDP reductase [Homo sapiens], encoded by RRM1 (P23921) + RRM2 (P31350); cofactors: binuclear non-heme iron cluster; located in cytosol
   enzyme: CDP reductase [Chlamydia trachomatis], encoded by nrdB (CT_828) + nrdA (CT_827); activated by L-dithiothreitol, ATP, Mg2+; inhibited by dATP, hydroxyurea
3. dCDP + H2O => dCMP + phosphate + H+ (EC 3.6.1.6; RXN-14187)
   enzyme: nucleoside diphosphate phosphohydrolase (ectonucleoside triphosphate diphosphohydrolase 4) [Bacillus subtilis], encoded by ytkD (BSU30630)
4. H+ + dCMP + H2O => ammonium + dUMP (EC 3.5.4.12; DCMP-DEAMINASE-RXN)
   enzyme: dCMP deaminase, gene not recorded (protein dCMP deaminase monomer); cofactors: Mg2+, Zn2+; activated by dCTP (allosteric); inhibited by dTTP (allosteric)
   enzyme: deoxycytidylate deaminase [Saccharomyces cerevisiae], encoded by DCD1 (YHR144C); cofactors: Zn2+; inhibited by dTTP (allosteric)
   enzyme: deoxycytidylate deaminase [Homo sapiens], encoded by DCTD (P32321); cofactors: Zn2+; activated by dCTP (allosteric); inhibited by dTTP (allosteric)
   enzyme: deoxycytidylate deaminase [Streptococcus mutans], encoded by comEB
5. a 5,10-methylenetetrahydrofolate + dUMP => dTMP + a 7,8-dihydrofolate (EC 2.1.1.45; THYMIDYLATESYN-RXN)
   enzyme: thymidylate synthase [Escherichia coli], encoded by thyA (b2827); cofactors: Mg2+; activated by 2-mercaptoethanol; inhibited by a 5,10-methylenetetrahydrofolate (competitive); located in cytosol
   enzyme: 5,10-methylenetetrahydrofolate:dUMP C-methyltransferase [Pisum sativum], encoded by dhfrts1 (Q8L6F0)
   enzyme: dTMP synthase [Mycobacterium tuberculosis], encoded by thyA (Rv2764c); inhibited by 1843U89, F-dUMP
   enzyme: thymidylate synthase [Glycine max], encoded by DHFR-TS (P51820)
   enzyme: thymidylate synthase [Methanocaldococcus jannaschii], encoded by MJ0757
   enzyme: thymidylate synthase [Homo sapiens], encoded by TYMS (OK/SW-cl.29)
6. ATP + dTMP => ADP + dTDP (EC 2.7.4.12, 2.7.4.13, 2.7.4.9; DTMPKI-RXN)
   enzyme: dTMP kinase [Escherichia coli], encoded by tmk (b1098); cofactors: Mg2+; inhibited by ammonium, 5-iodo-2'-dUMP (competitive), dCTP, ATP, dTTP, K+, dUMP (competitive), Na+; located in cytosol
   enzyme: thymidylate kinase [Homo sapiens], encoded by DTYMK (P23919)
   enzyme: thymidylate kinase [Saccharomyces cerevisiae], encoded by CDC8 (YJR057W)
   enzyme: thymidylate kinase [Arabidopsis thaliana], encoded by TMPK (At5g59440); located in cytosol, mitochondrial lumen
   enzyme: dTMP kinase [Mycobacterium tuberculosis], encoded by tmk (Rv3247c); cofactors: Mg2+; inhibited by 3'-azido-3'-deoxythymidine 5'-phosphate (competitive)
7. ATP + dTDP => ADP + dTTP (EC 2.7.4.6; DTDPKIN-RXN)
   enzyme: dTDP kinase [Escherichia coli], encoded by adk (b0474), ndk (b2518); located in cytosol
   enzyme: dTDP kinase [Homo sapiens], encoded by NME1 (P15531) + NME2 (P22392)
   enzyme: dTDP kinase [Halobacterium salinarum], encoded by ndk (VNG_1160G); cofactors: Mg2+
   enzyme: dTDP kinase [Arabidopsis thaliana], encoded by NDPK1 (At4g09320)
   enzyme: dTDP kinase [Saccharomyces cerevisiae], encoded by YNK1 (YKL067W)
8. ATP + dCDP => ADP + dCTP (EC 2.7.4.6; DCDPKIN-RXN)
   enzyme: dCDP kinase [Escherichia coli], encoded by adk (b0474), ndk (b2518); located in cytosol
   enzyme: dCDP kinase [Saccharomyces cerevisiae], encoded by YNK1 (YKL067W)
   enzyme: dCDP kinase [Homo sapiens], encoded by NME1 (P15531) + NME2 (P22392)
   enzyme: dCDP kinase [Arabidopsis thaliana], encoded by NDPK1 (At4g09320)
   follows step 2

Genes (31): NTPCR, THEP1, RNR1, RNR2A, RNR2, RNR4, nrdA, nrdB, nrdJ, RRM1, RRM2, RNR3, ytkD, DCD1, DCTD, comEB, thyA, dhfrts1, DHFR-TS, MJ0757, TYMS, tmk, DTYMK, CDC8, TMPK, adk, NME1, NME2, ndk, NDPK1, YNK1

Identifier: PWY-7210
Pathway class: Metabolic Clusters; Pyrimidine Nucleotide Salvage
Expected taxonomic range: Fungi; Metazoa; Bacillota; Actinobacteria
Key reactions: deoxycytidylate deaminase
